Hypothetical model of macrophage-to-Huh7 cell transmission of TLR3-induced anti-HCV activity by exosomes
Toll-like receptor 3-activated macrophages confer anti-HCV activity to hepatocytes through exosomes. Yu Zhou, et al. FASEB J. 2016 Dec;30(12):4132-4140. PMC5102108, F7

Hypothetical model of macrophage-to-Huh7 cell transmission of TLR3-induced anti-HCV activity by exosomes. In the presence of poly I:C (1), the TLR3 pathway is activated in macrophages (2), leading to the induction of multiple cellular factors, including antiviral miRNAs (3). After exporting out of the nucleus (4), miRNAs were selectively incorporated into exosomes, which are contained in the multivesicular body (5). The multivesicular body then fuses with the plasma membrane, leading to secretion of exosomes into the extracellular space (6). Exosomes subsequently bind to plasma membrane and enter into a Huh7 cell (7). Recruited exosomes release antiviral miRNAs into the cytosol of Huh7 cell (8), where they either activate cellular anti-HCV response or directly target HCV gene expression (9, 10). ISG, IFN-stimulated genes; miR-RISC, miR-RNA induced silencing complex.

Candidate Homo sapiens genes, from OCR of the figure and alias matching: AN, TLR3, DROSHA
